# Electron transport
Organism: Homo sapiens
Source: UniProt keyword, keyword

Members (110):
- AIFM3, C2orf69, C5orf63, CYB561, CYB561A3, CYB561D1, CYB561D2, CYB5A, CYB5B, CYBA, CYBB, CYBRD1, CYC1, CYCS, DNAJC24, ENOX1, ENOX2, ERO1A, ERO1B, ETFA, ETFB, ETFDH, FADS1, FADS2, FADS2B, FADS3, FDX1, FDX2, FDXR, FOXRED1, FRRS1, GLRX, GLRX2, HIGD1A, HIGD2A, MT-CO1, MT-CO2, MT-CYB, MT-ND1, MT-ND2, MT-ND3, MT-ND4, MT-ND4L, MT-ND5, MT-ND6, NDUFA1, NDUFA10, NDUFA11, NDUFA12, NDUFA13
- NDUFA2, NDUFA3, NDUFA4, NDUFA5, NDUFA6, NDUFA7, NDUFA8, NDUFA9, NDUFAB1, NDUFB1, NDUFB10, NDUFB11, NDUFB2, NDUFB3, NDUFB4, NDUFB5, NDUFB6, NDUFB7, NDUFB8, NDUFB9, NDUFC1, NDUFC2, NDUFC2-KCTD14, NDUFS1, NDUFS2, NDUFS3, NDUFS4, NDUFS5, NDUFS6, NDUFS7, NDUFS8, NDUFV1, NDUFV2, NDUFV3, NOX1, NOX5, SDHA, SDHB, SDHC, SDHD, STEAP2, STEAP4, TMX1, TMX4, TTC19, TXN, TXN2, TXNL1, TXNRD1, TXNRD3
- UQCC4, UQCR10, UQCR11, UQCRB, UQCRC1, UQCRC2, UQCRFS1, UQCRH, UQCRHL, UQCRQ